# transcriptional regulator (PA2449)

Organism: Pseudomonas aeruginosa PAO1
Location: Cytoplasmic
General function: regulation of transcription, DNA-templated, signal transduction, positive regulation of secondary metabolite biosynthetic process, positive regulation of cellular amino acid metabolic process, glycine catabolic process
Specific function: DNA binding, ATP binding, transcription factor binding, signal transducer activity, sequence-specific DNA binding, phosphatase activity

## Gene Ontology
Function: DNA binding; ATP binding; transcription factor binding; signal transducer activity; sequence-specific DNA binding; phosphatase activity
Process: regulation of transcription, DNA-templated; signal transduction; positive regulation of secondary metabolite biosynthetic process; positive regulation of cellular amino acid metabolic process; glycine catabolic process